Model for the Role of HB52 in Mediating the Crosstalk between Ethylene Signaling and Auxin Transport during Primary Root Elongation.HB52 is a downstream target of the ethylene signaling pathway
HOMEOBOX PROTEIN52 Mediates the Crosstalk between Ethylene and Auxin Signaling during Primary Root Elongation by Modulating Auxin Transport-Related Gene Expression. Zi-Qing Miao, et al. Plant Cell. 2018 Nov;30(11):2761-2778. PMC6305987, F10

Model for the Role of HB52 in Mediating the Crosstalk between Ethylene Signaling and Auxin Transport during Primary Root Elongation.HB52 is a downstream target of the ethylene signaling pathway. When ethylene is produced, it stabilizes EIN3 and therefore upregulates HB52 expression. Subsequently, HB52 binds to the promoters of PIN2, WAG1, and WAG2 and increases their expression. WAG1 and WAG2 phosphorylate PIN2, and phosphorylated PIN2 gathers at the apical side of the cell. Thus, more auxin is transported to the elongation zone, and primary root elongation is inhibited. In addition to auxin transport, ethylene signaling also modulates auxin biosynthesis, for instance, by upregulating auxin biosynthesis-related genes ASA1 and YUCs via EIN3/EIL1 or ethylene-responsive ERF1. Auxin biosynthesis might be equally important in this process. Both processes must be well coordinated in order to inhibit root elongation in response to ethylene.

Possible Homo sapiens genes, matched automatically to the figure's text: TERF1, ETF1, SLC31A1
